Curated chemical-gene interactions, Comparative Toxicogenomics Database
Organism: Homo sapiens

Interactions in context:
- the compound inhibits the reaction [TNF protein results in increased secretion of IL6 protein] (PMID 23285694)

Compound: glycyl-histidyl-lysine (MeSH C020905)
